GASAL1 (Homo sapiens): relations recorded in Comparative Toxicogenomics Database

GASAL1 is affected by aristolochic acid A [PMID 33212167]; sodium arsenite [PMID 34032870].